N-(Carboxyaminomethyl)urea (cpd03817) in ModelSEED biochemistry

formula C3H6N3O3, charge -1, mass 132.0; SMILES NC(=O)NCNC(=O)[O-]; InChIKey HEQOQFYJHRGZCD-UHFFFAOYSA-M

Synonyms: (carbamoylamino)methylcarbamate

KEGG C06382; MetaCyc CPD-14173; ChEBI 57415

Consumed in:
- NH3 + N-(Carboxyaminomethyl)urea => H2O + Methylenediurea (rxn03506, EC 3.5.3.21)
- 2 H+ + N-(Carboxyaminomethyl)urea => CO2 + N-(Aminomethyl)urea (rxn03507, EC 3.5.3.21)